Type: peptide

Targets:
1. GAL1 receptor [GALR1] (agonist, full agonist; pKd 9.1; human; PMID 7524088)
2. GAL1 receptor [GALR1] (agonist, full agonist; pIC50 9.8-9.8; human; PMID 9168941, 9685625)
3. GAL1 receptor [Galr1] (agonist, full agonist; pKi 9.1-10.0; rat; PMID 9305929, 9722565, 8750821, 8562318)
4. GAL1 receptor [GALR1] (agonist, full agonist; pKi 9.6-10.6; human; PMID 9808667, 9880084, 7524088)
5. GAL1 receptor [Galr1] (agonist, full agonist; pIC50 10.2-10.2; rat; PMID 9168941, 9108306)
6. GAL1 receptor [Galr1] (agonist, full agonist; pKd 9.1; rat; PMID 8738882)
7. GAL2 receptor [GALR2] (agonist, full agonist; pIC50 9.5; human; PMID 9685625)
8. GAL2 receptor [GALR2] (agonist, full agonist; pEC50 8.1; human; PMID 9880084)
9. GAL2 receptor [Galr2] (agonist, full agonist; pIC50 9.3-9.4; rat; PMID 9427506, 9108306)
10. GAL2 receptor [Galr2] (agonist, full agonist; pEC50 7.7; rat; PMID 9305929)
11. GAL2 receptor [Galr2] (agonist, full agonist; pKi 9.0-9.3; rat; PMID 9305929, 9722565)
12. GAL2 receptor [GALR2] (agonist, full agonist; pKi 9.0; human; PMID 9880084)
13. GAL3 receptor [Galr3] (agonist, full agonist; pKi 8.1; rat; PMID 9722565)
14. GAL3 receptor [GALR3] (agonist, full agonist; pKi 8.0; human; PMID 9722565, 9880084)
15. GAL3 receptor [GALR3] (agonist, full agonist; pIC50 7.9; human; PMID 9832121)

Ligand: galanin